MIM through MOM: the awakening of Bax and Bak pores
MIM through MOM: the awakening of Bax and Bak pores. Katia Cosentino, et al. EMBO J. 2018 Sep 3;37(17):e100340. PMC6120657, Figure 1

Upon apoptotic stimuli, Bax and Bak permeabilize the MOM and induce the release of apoptotic factors, e.g. CytC. The consequent MIM permeabilization and the widening of Bax/Bak pores induce the release of mtDNA in the cytosol. This leads to the activation of the cGAS/STING signalling pathway and triggers a caspase‐independent immune response from dying cells.
